Organism: Homo sapiens
Source: miRTarBase
Content: experimentally tested microRNA to target interactions; genes are those of the organism named

Repressed targets with strong evidence (1):
- METTL8 (methyltransferase 8, tRNA N3-cytidine): Luciferase reporter assay, qRT-PCR (site AGUGAAUGUGGGAAAAGGGAGCUG); PMID 35281804

Weak evidence from HITS-CLIP, PMID 19536157 (12):
- ADAMTS15 (ADAM metallopeptidase with thrombospondin type 1 motif 15)
- CAPZA2 (capping actin protein of muscle Z-line subunit alpha 2)
- HEY2 (hes related family bHLH transcription factor with YRPW motif 2)
- HOMEZ (homeobox and leucine zipper encoding)
- IBTK (inhibitor of Bruton tyrosine kinase)
- KCTD20 (potassium channel tetramerization domain containing 20)
- MAK16 (MAK16 homolog)
- MIA3 (MIA SH3 domain ER export factor 3)
- MTRF1L (mitochondrial translation release factor 1 like)
- PINX1 (PIN2 (TERF1) interacting telomerase inhibitor 1)
- TRAPPC6B (trafficking protein particle complex subunit 6B)
- ZSWIM9 (zinc finger SWIM-type containing 9)

Weak evidence from HITS-CLIP, PMID 23313552 (2):
- TSC22D2 (TSC22 domain family member 2)
- CAV1 (caveolin 1)

Weak evidence from HITS-CLIP, PMID 23824327 (38):
- ATF6 (activating transcription factor 6)
- BUD23 (BUD23 rRNA methyltransferase and ribosome maturation factor)
- PKHD1 (PKHD1 ciliary IPT domain containing fibrocystin/polyductin)
- TTF2 (transcription termination factor 2)
- KIAA1210 (KIAA1210)
- SUMO2 (small ubiquitin like modifier 2)
- UNKL (unk like zinc finger)
- SENP1 (SUMO specific peptidase 1)
- HNRNPDL (heterogeneous nuclear ribonucleoprotein D like)
- PPT1 (palmitoyl-protein thioesterase 1)
- ACO1 (aconitase 1)
- OSTM1 (osteoclastogenesis associated transmembrane protein 1)
- SLC35G1 (solute carrier family 35 member G1)
- PCDHB11 (protocadherin beta 11)
- TPGS1 (tubulin polyglutamylase complex subunit 1)
- OLFML2A (olfactomedin like 2A)
- FSIP2 (fibrous sheath interacting protein 2)
- SLC2A6 (solute carrier family 2 member 6)
- UBFD1 (ubiquitin family domain containing 1)
- RWDD1 (RWD domain containing 1)
- TCN2 (transcobalamin 2)
- S1PR1 (sphingosine-1-phosphate receptor 1)
- PTAFR (platelet activating factor receptor)
- SIN3A (SIN3 transcription regulator family member A)
- LRIG1 (leucine rich repeats and immunoglobulin like domains 1)
- RYK (receptor like tyrosine kinase)
- FBLIM1 (filamin binding LIM protein 1)
- FOXP1 (forkhead box P1)
- CARNMT1 (carnosine N-methyltransferase 1)
- CLEC17A (C-type lectin domain containing 17A)
- RABGEF1 (RAB guanine nucleotide exchange factor 1)
- PAPSS2 (3'-phosphoadenosine 5'-phosphosulfate synthase 2)
- PCDH19 (protocadherin 19)
- PPM1F (protein phosphatase, Mg2+/Mn2+ dependent 1F)
- ZDHHC20 (zDHHC palmitoyltransferase 20)
- CCT4 (chaperonin containing TCP1 subunit 4)
- FAM9C (family with sequence similarity 9 member C)
- SRRM4 (serine/arginine repetitive matrix 4)

Weak evidence from HITS-CLIP, PMID 27418678 (5):
CDH2, HMGN3, LCOR, RAB11FIP4, ZNF688

Weak evidence from HITS-CLIP, PMID 28735896 (1):
- NUDCD3 (NudC domain containing 3)

Weak evidence from PAR-CLIP, HITS-CLIP, PMID 21572407 (2):
- KPNA3 (karyopherin subunit alpha 3)
- MYLIP (myosin regulatory light chain interacting protein)

Weak evidence from PAR-CLIP, PMID 20371350 (10):
- ATP8B4 (ATPase phospholipid transporting 8B4 (putative))
- BTG2 (BTG anti-proliferation factor 2)
- CBX3 (chromobox 3)
- FBXO28 (F-box protein 28)
- KIF21A (kinesin family member 21A)
- RACGAP1 (Rac GTPase activating protein 1)
- SINHCAF (SIN3-HDAC complex associated factor)
- SON (SON DNA and RNA binding protein)
- SYNCRIP (synaptotagmin binding cytoplasmic RNA interacting protein)
- UFM1 (ubiquitin fold modifier 1)

Weak evidence from PAR-CLIP, PMID 21572407 (10):
ARSK, DSN1, HMGN2, KYAT3, LNPK, LRIG3, MAP3K5, PRR23A, SOCS5, ZFP36L1

Weak evidence from PAR-CLIP, PMID 22012620 (8):
LRRC8A RNF125 STXBP5L SLC28A2 HDHD2 JMJD1C SKIL SAR1B

Weak evidence from PAR-CLIP, PMID 22100165 (2):
- BRCC3 (BRCA1/BRCA2-containing complex subunit 3)
- SP8 (Sp8 transcription factor)

Weak evidence from PAR-CLIP, PMID 22291592 (1):
SNAP25

Weak evidence from PAR-CLIP, PMID 23446348 (9):
RNF11 RPLP1 RAP1B ANP32B CEP97 PI4K2B RAPH1 FYRD1 GAS1

Weak evidence from PAR-CLIP, PMID 23592263 (3):
CYP1B1, FAM199X, PPP2R1B

Weak evidence from PAR-CLIP, PMID 24398324 (1):
- TPBG (trophoblast glycoprotein)

Weak evidence from PAR-CLIP, PMID 26701625 (4):
- GPATCH3 (G-patch domain containing 3)
- RBPJ (recombination signal binding protein for immunoglobulin kappa J region)
- SLIT3 (slit guidance ligand 3)
- SPRY4 (sprouty RTK signaling antagonist 4)

Weak evidence from PAR-CLIP, PMID 27292025 (2):
ARHGEF39, GNG5

Weak evidence from qRT-PCR, PMID 26603456 (1):
MSTN

microRNA: hsa-miR-208b-5p
